Pathway figure: Vitamin D Clinical Pharmacology: Relevance to COVID-19 Pathogenesis
Paper: Vitamin D Clinical Pharmacology: Relevance to COVID-19 Pathogenesis. Paige-Ashley Campbell, et al. J Natl Med Assoc. 2020 Nov 2 ;113(2):208-211. PMC7605797, F1
Automatic matches of the figure's words to Homo sapiens gene names (unchecked): NFKBIA, NFKB1, NFKB2, REL, RELA, RELB, VDR, RXRB, RXRG, RXRA, IFNA1, TNF, COX4I1, COX6A1, COX6A2, COX6B1, COX7A1, COX7A2, COX8A, COX10, COX11, COX5A, COX17, COX4I2, COX8C, COX5B, COX7B, COX15, COX6B2, COX7B2, CCL2, IL16, IL1A, IL1B

Caption: Potential VD3 interactions with COVID-19 Inflammatory Signaling: SARS-CoV-2 viral hydrophobic proteins cause an unfolded protein response (UPR) in organelles, leading to activation of the NF-κB pathway through phosphorylation mediated detachment of IκBα. NF-κB gene promoters translocate into the nucleus and upregulate expression of many inflammatory cytokines (partial list, bottom left). The VD3 + VDR (vitamin D receptor) + retinoid X receptor (RXR) complex activate genes that inhibit NF-κB activation. The RXR receptor is a steroid family nuclear receptor. Based on its pharmacology, VD3 should down-regulate COVID inflammation.
